HNRNPA0: innate immunity interactions
Curated in InnateDB. Organism: Homo sapiens.

- CSF2 interacts with HNRNPA0 (physical association; CSF2 rna). affinity chromatography technology, epithelial cell, cervical cancer cell line, PMID 12565831
- EED interacts with HNRNPA0 (physical association). anti bait coimmunoprecipitation, epithelial cell, prostate gland, PMID 24457600; affinity chromatography technology, PMID 24457600
- HNRNPA0 interacts with ELAVL1 (physical association; HNRNPA0 rna). anti bait coimmunoprecipitation, epithelial cell, cervical cancer cell line, PMID 19322201
- RNF2 interacts with HNRNPA0 (physical association). anti bait coimmunoprecipitation, epithelial cell, prostate gland, PMID 24457600; affinity chromatography technology, PMID 24457600